Organism: Lactococcus lactis subsp. lactis (strain IL1403) (Streptococcus lactis)

Sub-pathway: D-ribose 5-phosphate from beta-D-ribopyranose
Step 1 of 2: D-ribose pyranase, gene rbsD (LL1638), UniProt Q9CF43, EC 5.4.99.62
  beta-D-ribopyranose = beta-D-ribofuranose [RHEA:25432]
  Location: Cytoplasm
  Evidence for the pathway: by sequence model
Step 2 of 2: Ribokinase, gene rbsK (LL1639), UniProt Q9CF42, EC 2.7.1.15
  D-ribose + ATP = D-ribose 5-phosphate + ADP + H(+) [RHEA:13697]
  Cofactors: Mg(2+)
  Regulation: Activated by a monovalent cation that binds near, but not in, the active site. The most likely occupant of the site in vivo is potassium. Ion binding induces a conformational change that may alter substrate affinity.
  Location: Cytoplasm
  Evidence for the pathway: by sequence model

Pathway: D-ribose degradation (carbohydrate metabolism) in Lactococcus lactis subsp. lactis (strain IL1403) (Streptococcus lactis).
